Measured equilibrium constants and enthalpies of enzyme-catalysed reactions
D-fructose 1-phosphate(aq) = D-glyceraldehyde(aq) + glycerone phosphate(aq)
  Meyerhof O.; Schulz W.; Biochem. Z. 289 87 (1936). Method: calorimetry. Buffer: phosphate.
  - ΔH -60.2 kJ/mol, T 298.15 K
D-fructose 1-phosphate(aq) = D-glyceraldehyde(aq) + glycerone phosphate(aq)
  Kurski M.D.; Kondratyook T.P.; Litvinenko L.T.; Kosterin S.O.; Dopov. Akad. Nauk. Ukr. RSR Ser. B: Geol. Geofiz. Khim. Biol.;3 256 (1975). Buffer: Tris + acetate.
  - K' 2.1E-06, T 282.15 K, pH 8.8, rating C
  - K' 2.8E-06, T 313.15 K, pH 8.8, rating C
  - K' 4.1E-06, T 296.15 K, pH 8.8, rating C
  - K' 6.2E-06, T 303.15 K, pH 8.8, rating C
D-fructose 1-phosphate(aq) = D-glyceraldehyde(aq) + glycerone phosphate(aq)
  Lehninger A.L.; Sice J.; Jensen E.V.; Biochim. Biophys. Acta; 17 286 (1955).
  - K' 2.8E-06, T 310.15 K, pH 7, rating C
D-fructose 1,6-bisphosphate(aq) = glycerone phosphate(aq) + D-glyceraldehyde 3-phosphate(aq)
  Lowry O.H.; Passonneau J.V.; J. Biol. Chem.; 239 31 (1964). Method: fluorimetry. Buffer: imidazole (0.020 mol dm-3).
  - K' 9.3E-05, T 311.15 K, pH 7.1, rating A
D-fructose 1,6-bisphosphate(aq) = glycerone phosphate(aq) + D-glyceraldehyde 3-phosphate(aq)
  Kurski M.D.; Kondratyook T.P.; Litvinenko L.T.; Kosterin S.O.; Dopov. Akad. Nauk. Ukr. RSR Ser. B: Geol. Geofiz. Khim. Biol.;3 256 (1975). Buffer: Tris + acetate.
  - K' 6.4E-05, T 282.15 K, pH 8.8, rating C
  - K' 0.00039, T 296.15 K, pH 8.8, rating C
  - K' 0.00052, T 313.15 K, pH 8.8, rating C
  - K' 0.00061, T 303.15 K, pH 8.8, rating C
D-fructose 1,6-bisphosphate(aq) = glycerone phosphate(aq) + D-glyceraldehyde 3-phosphate(aq)
  Veech R.L.; Raijman L.; Dalziel K.; Krebs H.A.; Biochem. J.; 115 837 (1969). Method: spectrophotometry. Buffer: sodium phosphate (0.010 mol dm-3).
  - K' 9.9E-05, T 311.15 K, pH 6.7, pMg 2.3, rating A
  - K' 5.6E-05, T 311.15 K, pH 6.7, pMg 1.3, rating A
D-fructose 1,6-bisphosphate(aq) = glycerone phosphate(aq) + D-glyceraldehyde 3-phosphate(aq)
  Lehninger A.L.; Sice J.; Jensen E.V.; Biochim. Biophys. Acta; 17 286 (1955).
  - K' 0.000118, T 310.15 K, pH 7, rating C
D-fructose 1,6-bisphosphate(aq) = glycerone phosphate(aq) + D-glyceraldehyde 3-phosphate(aq)
  Herbert D.; Gordon H.; Subrahmanyan V.; Green D.E.; Biochem. J.; 34 1108 (1940). Buffer: borate (0.8 mol dm-3).
  - K' 0.000119, T 311.15 K, pH 7.2, rating C
  - K' 6E-05, T 301.15 K, pH 7.2, rating C
  - K' 0.000234, T 321.15 K, pH 7.2, rating C
  - K' 0.000122, T 311.15 K, pH 7.33, rating C
D-fructose 1,6-bisphosphate(aq) = glycerone phosphate(aq) + D-glyceraldehyde 3-phosphate(aq)
  01TIS/IHL
  - K 0.0001, T 298.15 K, rating C
D-fructose 1,6-bisphosphate(aq) = glycerone phosphate(aq) + D-glyceraldehyde 3-phosphate(aq)
  Meyerhof O.; Junowicz-Kocholaty R.; J. Biol. Chem.; 149 71 (1943). Method: chemical analysis and polarimetry.
  - K' 8E-05, T 303.15 K, pH 7, rating B
  - K' 0.00011, T 313.15 K, pH 7, rating B
  - K' 0.00045, T 333.15 K, pH 7, rating B
  - K' 0.00015, T 311.15 K, pH 7, rating B

Thermodynamics of the reactions of fructose-biphosphate aldolase (EC 4.1.2.13), NIST TECRDB.